# KLF transcription factors
Organism: Homo sapiens
Source: HGNC, mainclass

Members (18):
1. KLF1, KLF10, KLF11, KLF12, KLF13, KLF14, KLF15, KLF16, KLF17, KLF18, KLF2, KLF3, KLF4, KLF5, KLF6, KLF7, KLF8, KLF9